Exploiting a heterologous construction of the 3-hydroxypropionic acid carbon fixation pathway with mesaconate as an indicator in Saccharomyces cerevisiae
Exploiting a heterologous construction of the 3-hydroxypropionic acid carbon fixation pathway with mesaconate as an indicator in Saccharomyces cerevisiae. Shijie Xu, et al. Bioresour Bioprocess. 2023 Dec;10(1):33. PMC10991142, F1

The designed sub-part of the 3-HP pathway in S. cerevisiae. The blue line indicates the glyoxylate cycle. Black font represents yeast endogenous enzymes, and yellow font represents exogenous enzymes. The dashed lines mean the conversion needs multi-step reactions. The blue color in chemical structures means the carbon atoms are from glyoxylate, and red color in chemical structures means the carbon atoms are from propionyl-CoA. ACC acetyl-CoA carboxylase, MCR malonyl-CoA reductase, HPCS 3-hydroxypropionyl-CoA synthase, PrpE propionyl-CoA synthetase, HPCD 3-hydroxypropionyl-CoA dehydratase, ACR acryloyl-CoA reductase, MCL malyl-CoA/beta-methylmalyl-CoA/citramalyl-CoA lyase, MCH 2-methylfumaryl-CoA hydratase, ACH acetyl-CoA hydrolase, YciA acyl-CoA thioester hydrolase

Possible Homo sapiens genes, matched automatically to the figure's text: ATP8A2, WDTC1, ACACA, BMS1, ACACB, NR3C2, FH, CLEC4D, ACR, PMCH
